ALK, ROS1
Organism: Homo sapiens
Source: CancerGeneCensus, translocation partner

Members (2):
- DCTN1, PPFIBP1